Tlr4, toll-like receptor 4 (Mus musculus)

Lipid-related gene in the LIPID MAPS Proteome Database (LMP002524). Gene ID 21898. UniProt Q9QUK6.

Synonyms: Lps; Ly87; Ran/M1; Rasl2-8
Map Location: 4 C1 4 34.66 cM
Similarity: Belongs to the Toll-like receptor family.
Similarity: Contains TIR domain.
GO function: transmembrane signaling receptor activity (IEA)
GO process: activation of innate immune response (IMP); B cell proliferation involved in immune response (IMP); cellular response to lipopolysaccharide (IDA); cellular response to lipoteichoic acid (IMP); cellular response to mechanical stimulus (IEA); defense response to Gram-negative bacterium (IMP); detection of lipopolysaccharide (IEA); I-kappaB phosphorylation (IMP); innate immune response (IEA); interferon-gamma production (IGI); lipopolysaccharide-mediated signaling pathway (IDA); macrophage activation (IEA); MyD88-dependent toll-like receptor signaling pathway (IEA); nitric oxide production involved in inflammatory response (IMP); positive regulation of B cell proliferation (IMP); positive regulation of chemokine production (IEA); positive regulation of ERK1 and ERK2 cascade (IDA); positive regulation of I-kappaB kinase/NF-kappaB signaling (IDA); positive regulation of interferon-beta biosynthetic process (IMP); positive regulation of interleukin-10 production (IDA); positive regulation of interleukin-12 biosynthetic process (IEA); positive regulation of interleukin-6 production (IDA); positive regulation of interleukin-8 biosynthetic process (IEA); positive regulation of interleukin-8 production (IEA); positive regulation of JNK cascade (IDA); positive regulation of lymphocyte proliferation (IMP); positive regulation of macrophage cytokine production (IMP); positive regulation of MHC class II biosynthetic process (IMP); positive regulation of NF-kappaB import into nucleus (IEA); positive regulation of NF-kappaB transcription factor activity (IEA); positive regulation of nitric oxide biosynthetic process (IMP); positive regulation of nucleotide-binding oligomerization domain containing 1 signaling pathway (IDA); positive regulation of nucleotide-binding oligomerization domain containing 2 signaling pathway (IDA); positive regulation of stress-activated MAPK cascade (IDA); positive regulation of tumor necrosis factor biosynthetic process (IEA); positive regulation of tumor necrosis factor production (IDA); regulation of cytokine secretion (IEA); response to bacterium (IMP); response to lipopolysaccharide (IMP); toll-like receptor 4 signaling pathway (IEA)
GO component: external side of plasma membrane (IEA); integral component of plasma membrane (IEA); lipopolysaccharide receptor complex (IEA); perinuclear region of cytoplasm (IEA)
Domains: Cysteine-rich flanking region, C-terminal; Leucine-rich repeat; Toll-like receptor; Toll-like receptor 4; Toll/interleukin-1 receptor homology (TIR) domain